Relations of Homo sapiens SEPHS2 in Comparative Toxicogenomics Database, through Pathway Commons
This database curates links between chemicals and genes. Its gene-to-gene pairs are inferred by rule, often only because both genes are linked to the same chemical, so the cited papers may not show a direct effect.

SEPHS2 is affected by 2,3,7,8-tetrachlorodibenzodioxine [PMID 20106945, 21632981, 26238291]; 5-aza-2'-deoxycytidine [PMID 23300844]; CGP 52608 [PMID 28238834]; FR900359 [PMID 37730182]; Resveratrol [PMID 17261084]; Tanshinone I [PMID 15849732]; acrylamide [PMID 32763439]; aflatoxin B1 [PMID 22100608, 27153756]; antimony(0) [PMID 17547211]; aristolochic acid A [PMID 33212167]; atrazine [PMID 22378314]; avobenzone [PMID 31016361]; benzo[a]pyrene [PMID 27901495, 32234424]; bisphenol A [PMID 21786754, 30903817]; caffeine [PMID 35688186]; cisplatin [PMID 23300844, 27392435, 27594783]; copper(II) sulfate [PMID 19549813]; deguelin [PMID 33512557]; dipotassium bis[mu-tartrato(4-)]diantimonate(2-) trihydrate [PMID 17547211]; hydrogen peroxide [PMID 20044591]; menadione [PMID 20044591]; nickel dichloride [PMID 17547211]; phenol [PMID 17547211]; sunitinib [PMID 31533062]; thifluzamide [PMID 33512557].
SEPHS2 is affected by tunicamycin [PMID 22378314]; valproic acid [PMID 23179753, 25979313, 29154799, 29501571].
SEPHS2 is in a complex with RORA.